Brown et al 2008 PIP2 Diffusion 1D and 3D (Virtual Cell model, repository virtualcell/vcdb)

1D and 3D models (1 physiological biomodel with several applications determined by respective geometries and parameters) for PIP2 Diffusion along a spiny Purkinje dendrite. 1D model geometry uses half of 300um long dendritic branch, represented by a 150um long straight line. Thus, a small length representing half of a dendritic segment spanning the stimulated spine is used for the constructed geometry (0.5 * (1/14 = 0.02714) = 0.0367) and for the experimentally derived geometry (0.5 * (1/11 = 0.0909) = 0.0454). Brown et al 2008 Biophysical Journal

Compartments: Extraclellular; Cytosol; ER; ERM; PM

Species
- Diacylglycerol [PM]: symbol DAGs_PM; initial 2000
- Phospholipase C [PM]: symbol PLC_PM; initial 100
- Phosphatidylinositol [PM]: symbol PIs_PM; initial 142857
- 1-Phosphatidylinositol-4,5-bisphosphate phosphodiesterase [PM]: symbol PLC_act_PM; initial 0
- Inositol-1,4,5-trisphosphate [Cytosol]: symbol IP3s_Cyt; initial 0.16
- PIP2Sink_PM [PM]: initial 2997
- PIP2_bound_PM [PM]: initial 36003
- IP3d_Cyt [Cytosol]: initial 0
- stimulus [PM]: symbol stim_PM; initial ((x > 13.25) && (x < 14.6) && (y < 1.18) && (z > 2.6) && (z < 3.9))
- PIP2d_PM [PM]: initial 0
- Phosphatidylinositolbisphosphate [PM]: symbol PIP2s_PM; initial (4000.0 * ((x > 14.75) || (x < 13.3) || (y < 2.22) || (y > 2.4) || (z < 2.5) || (z > 3.2)))
- PId_PM [PM]: initial 0
- PIPd_PM [PM]: initial 0
- Phosphatidylinositol 4-phosphate [PM]: symbol PIPs_PM; initial 2857
- DAGd_PM [PM]: initial 0

Reactions
1. PIPSyn: Phosphatidylinositol [PM] <=> Phosphatidylinositol 4-phosphate [PM]
   modifier: stimulus [PM]
   rate = (stim_PM * (Ratebasal_PIPsyn + Ratestim_PIPsyn) * PIs_PM)
   with Ratestim_PIPsyn = (kStimSynPIP * exp( - ((t - tauPIPsyn) / PIPsyndecay)) * (t > tauPIPsyn)) s-1, Ratebasal_PIPsyn = (0.581 * (PIPs_PM < PIP_basal) * kBasalSynPIP * ( - 1.0 + exp(((PIP_basal - PIPs_PM) / PIP_basal)))) s-1, kBasalSynPIP = 0.0015 s-1, PIP_basal = 2857 molecules.um-2, tauPIPsyn = 0.05 s, PIPsyndecay = 10 s, kStimSynPIP = 0.01 s-1
   in PM
2. DAG_d: DAGd_PM [PM] => (nothing)
   rate = (2.0 * n * D * (DAGd_PM - DAG_PM) * r_neck / l_neck / (2.0 * r_d))
   with D = 10, r_d = 0.3679, r_neck = 0.1487, l_neck = 0.3679, DAG_PM = 0 molecules.um-2, n = 2.652
   in PM
3. DAGdeg: DAGd_PM [PM] => (nothing)
   rate = (Kdg * (DAGd_PM - DAG_PM))
   with DAG_PM = 0 molecules.um-2, Kdg = 0.14 s-1
   in PM
4. PI_d: PId_PM [PM] => (nothing)
   modifier: Phosphatidylinositol [PM]
   rate = (2.0 * n * D * (PId_PM - PIs_PM) * r_neck / l_neck / (2.0 * r_d))
   with D = 10, r_d = 0.3679, r_neck = 0.1487, l_neck = 0.3679, n = 2.652
   in PM
5. PIP_d: PIPd_PM [PM] => (nothing)
   modifier: Phosphatidylinositol 4-phosphate [PM]
   rate = (2.0 * n * D * (PIPd_PM - PIPs_PM) * r_neck / l_neck / (2.0 * r_d))
   with D = 10, r_d = 0.3679, r_neck = 0.1487, l_neck = 0.3679, n = 2.652
   in PM
6. PIPdeg: PIPd_PM [PM] => (nothing)
   rate = (Kdg * (PIPd_PM - PIP_PM))
   with PIP_PM = 0 molecules.um-2, Kdg = 0.14 s-1
   in PM
7. PI_s: Phosphatidylinositol [PM] => (nothing)
   modifier: PId_PM [PM] (lowers the rate)
   rate = (2.0 * D * (PIs_PM - PId_PM) * r_neck / l_neck / (4.0 * (r_spine ^ 2.0)))
   with D = 10, r_neck = 0.1487, l_neck = 0.3679, r_spine = 0.5194
   in PM
8. PIP_s: Phosphatidylinositol 4-phosphate [PM] => (nothing)
   modifier: PIPd_PM [PM]
   rate = (2.0 * D * (PIPs_PM - PIPd_PM) * r_neck / l_neck / (4.0 * (r_spine ^ 2.0)))
   with D = 10, r_neck = 0.1487, l_neck = 0.3679, r_spine = 0.5194
   in PM
9. PIdeg: PId_PM [PM] => (nothing)
   rate = (Kdg * (PId_PM - PI_PM))
   with PI_PM = 0 molecules.um-2, Kdg = 0.14 s-1
   in PM
10. IP3_d: IP3d_Cyt [Cytosol] => (nothing)
   modifier: Inositol-1,4,5-trisphosphate [Cytosol] (lowers the rate)
   rate = (D * n * (r_n ^ 2.0) * (IP3d_Cyt - IP3s_Cyt) / l_n / (r_d ^ 2.0))
   with r_n = 0.0418, D = 283, r_d = 0.64, l_n = 0.33, n = 14
   in Cytosol
11. IP3sdeg: Inositol-1,4,5-trisphosphate [Cytosol] => (nothing)
   rate = (Kdeg * (IP3s_Cyt - IP3_basal))
   with IP3_basal = 0.16 uM, Kdeg = 0.14 s-1
   in Cytosol
12. IP3_s: Inositol-1,4,5-trisphosphate [Cytosol] => (nothing)
   modifier: IP3d_Cyt [Cytosol]
   rate = (0.75 * D * (IP3s_Cyt - IP3d_Cyt) * (r_neck ^ 2.0) / l / (r_spine ^ 3.0))
   with D = 283, r_neck = 0.0418, l = 0.33, r_spine = 0.34
   in Cytosol
13. DAG_s: Diacylglycerol [PM] => (nothing)
   modifier: DAGd_PM [PM]
   rate = (2.0 * D * (DAGs_PM - DAGd_PM) * r_neck / l_neck / (4.0 * (r_spine ^ 2.0)))
   with D = 10, r_neck = 0.1487, l_neck = 0.3679, r_spine = 0.5194
   in PM
14. PIP2_hyd: Phosphatidylinositolbisphosphate [PM] <=> Diacylglycerol [PM] + Inositol-1,4,5-trisphosphate [Cytosol]
   modifier: 1-Phosphatidylinositol-4,5-bisphosphate phosphodiesterase [PM] (raises the rate)
   rate = (k_PIP2hyd * PIP2s_PM * PLC_act_PM)
   with k_PIP2hyd = 1.188 um2.molecules-1.s-1
   in PM
15. IP3ddeg: IP3d_Cyt [Cytosol] => (nothing)
   rate = (Kdg * (IP3d_Cyt - IP3_basal))
   with IP3_basal = 0.16 uM, Kdg = 0.14 s-1
   in Cytosol
16. PIP2Syn: Phosphatidylinositol 4-phosphate [PM] <=> Phosphatidylinositolbisphosphate [PM]
   modifier: stimulus [PM]
   rate = (((stim_PM * Rate_PIP2SynStim) + Rate_PIP2Synbasal) * PIPs_PM)
   with Rate_PIP2Synbasal = (0.581 * (PIP2s_PM < PIP2_basal) * kBasalSynPIP2 * ( - 1.0 + exp(((PIP2_basal - PIP2s_PM) / PIP2_basal)))) s-1, Rate_PIP2SynStim = (kStimSynPIP2 * exp( - ((t - tauPIP2syn) / PIP2syndecay)) * (t > tauPIP2syn)) s-1, kStimSynPIP2 = 0.01 s-1, tauPIP2syn = 0.05 s, PIP2syndecay = 10 s, PIP2_basal = 1072 molecules.um-2, kBasalSynPIP2 = 0.045 s-1
   in PM
17. PLCact: Phospholipase C [PM] <=> 1-Phosphatidylinositol-4,5-bisphosphate phosphodiesterase [PM]
   modifier: stimulus [PM]
   rate = ((KfPLCact * PLC_PM * stim_PM * signal) - (krPLCact * PLC_act_PM))
   with KfPLCact = 1000 um2.molecules-1.s-1, krPLCact = 10 s-1, signal = ((t > tau0) * exp( - ((t - tau0) / stimdecay))) 1, stimdecay = 6 s, tau0 = 0.05 s
   in PM
18. PIP2_s: Phosphatidylinositolbisphosphate [PM] => (nothing)
   modifier: PIP2d_PM [PM]
   rate = (2.0 * D * (PIP2s_PM - PIP2d_PM) * r_neck / l_neck / (4.0 * (r_spine ^ 2.0)))
   with D = 10, r_neck = 0.1487, l_neck = 0.3679, r_spine = 0.5194
   in PM
19. PIP2_d: PIP2d_PM [PM] => (nothing)
   modifier: Phosphatidylinositolbisphosphate [PM]
   rate = (2.0 * n * D * (PIP2d_PM - PIP2s_PM) * r_neck / l_neck / (2.0 * r_d))
   with D = 10, r_d = 0.3679, r_neck = 0.1487, l_neck = 0.3679, n = 2.652
   in PM
20. PIP2deg: PIP2d_PM [PM] => (nothing)
   rate = (Kdg * (PIP2d_PM - PIP2_PM))
   with PIP2_PM = 4000, Kdg = 0.14 molecules.um-2.uM-1.s-1
   in PM
21. PIP2Binding: Phosphatidylinositolbisphosphate [PM] + PIP2Sink_PM [PM] <=> PIP2_bound_PM [PM]
   rate = (((Kf * PIP2s_PM) * PIP2Sink_PM) - (Kr * PIP2_bound_PM))
   with Kf = 0.003 um2.s-1.molecules-1, Kr = 1 s-1
   in PM
22. PIP2_hyd1: PIP2_bound_PM [PM] <=> Diacylglycerol [PM] + Inositol-1,4,5-trisphosphate [Cytosol] + PIP2Sink_PM [PM]
   modifier: 1-Phosphatidylinositol-4,5-bisphosphate phosphodiesterase [PM] (raises the rate)
   rate = (k_PIP2hyd * PIP2_bound_PM * PLC_act_PM)
   with k_PIP2hyd = 1.188 um2.molecules-1.s-1
   in PM